A drug

[Properties]
Formula: C11H17NO. HCl
Exact mass: 215.1077
Mol weight: 215.72

[Efficacy]
Antiarrhythmic, Antihypertensive, Sodium channel blocker

[Targets]
SCN1A
SCN2A
SCN3A
SCN4A
SCN5A
SCN8A
SCN9A
SCN10A
SCN11A

[Pathways of the targets]
Adrenergic signaling in cardiomyocytes (hsa04261)
Dopaminergic synapse (hsa04728)

[Metabolism]
Enzyme: CYP1A2, CYP2D6

[Class]
Cardiovascular agent
DG01653  Antiarrhythmics
DG01652  Class I antiarrhythmic agent
DG01651  Class Ib antiarrhythmic agent
Metabolizing enzyme substrate
DG01892  CYP1A2 substrate
DG01644  CYP2D6 substrate

The drug described above: Mexiletine hydrochloride (JP19/USP)
KEGG drug D00639
Also called: Mexitil (TN)

[Classification]
Anatomical Therapeutic Chemical (ATC) classification > C CARDIOVASCULAR SYSTEM > C01 CARDIAC THERAPY > C01B ANTIARRHYTHMICS, CLASS I AND III > C01BB Antiarrhythmics, class Ib > C01BB02 Mexiletine
USP drug classification > Cardiovascular Agents > Antiarrhythmics > Vaughn Williams-Class I > Mexiletine
Therapeutic category of drugs in Japan > 1  Agents affecting nervous system and sensory organs > 19  Other agents affecting nervous system and sensory organs > 190  Other agents affecting nervous system and sensory organs > 1900  Other agents affecting nervous system and sensory organs
Therapeutic category of drugs in Japan > 2  Agents affecting individual organs > 21  Cardiovascular agents > 212  Antiarrhythmic agents > 2129  Others
Drug groups > Cardiovascular agent > DG01653  Antiarrhythmics > DG01652  Class I antiarrhythmic agent > DG01651  Class Ib antiarrhythmic agent > DG00197  Mexiletine
Drug groups > Metabolizing enzyme substrate > DG01892  CYP1A2 substrate > DG00197  Mexiletine
Drug groups > Metabolizing enzyme substrate > DG01644  CYP2D6 substrate > DG00197  Mexiletine
Target-based classification of drugs > Ion channels > Voltage-gated ion channels > Sodium channels > SCN1A
Target-based classification of drugs > Ion channels > Voltage-gated ion channels > Sodium channels > SCN2A
Target-based classification of drugs > Ion channels > Voltage-gated ion channels > Sodium channels > SCN3A
Target-based classification of drugs > Ion channels > Voltage-gated ion channels > Sodium channels > SCN4A
Target-based classification of drugs > Ion channels > Voltage-gated ion channels > Sodium channels > SCN5A
Target-based classification of drugs > Ion channels > Voltage-gated ion channels > Sodium channels > SCN8A
Target-based classification of drugs > Ion channels > Voltage-gated ion channels > Sodium channels > SCN9A
Target-based classification of drugs > Ion channels > Voltage-gated ion channels > Sodium channels > SCN10A
Target-based classification of drugs > Ion channels > Voltage-gated ion channels > Sodium channels > SCN11A
Drugs listed in the Japanese Pharmacopoeia > Chemicals
New drug approvals in Europe [br08329.html] > European public assessment reports (EPAR) authorised medicine
Drug metabolizing enzymes and transporters [br08309.html] > Drug metabolizing enzymes

[Comment]
Therapeutic category: 1900 2129
ATC code: C01BB02
Chemical structure group: DG00197
Product (DG00197): D00639<JP/US>

[Cross-references]
CAS: 5370-01-4
PubChem: 7847705
ChEBI: 6917
LigandBox: D00639
J-GLOBAL: J220.000G
